Pathway figure: Molecular Glues: Capable Protein-Binding Small Molecules That Can Change Protein–Protein Interactions and Interactomes for the Potential Treatment of Human Cancer and Neurodegenerative Diseases
Paper: Molecular Glues: Capable Protein-Binding Small Molecules That Can Change Protein–Protein Interactions and Interactomes for the Potential Treatment of Human Cancer and Neurodegenerative Diseases. Fengzhi Li, et al. Int J Mol Sci. 2022 Jun;23(11):6206. PMC9181451, F11
Candidate Homo sapiens genes, from OCR of the figure and alias matching: ANXA6, DDX5, KHDRBS1, POLD3, GATAD2B, XIAP, MCL1, BIRC3, MYC

Caption: FL118 mechanism of action (MOA). DDX5 is a multifunctional master regulator involved in (1) co-activation of transcription of many oncogenes through the direct interactions of different transcription factors (e.g., c-Myc) in the oncogenic gene promoters, (2) regulation of miRNA and pre-RNA splicing (e.g., U1, U2, U3, …, snRNP), and (3) ribosome biogenesis (e.g., 32S rRNA, pre-ribosome). The small-molecule drug FL118 directly binds to and functionally dephosphorylates and degrades DDX5 protein (without decreasing DDX5 mRNA) through the proteasome degradation pathway. This suggests that FL118 could glue both DDX5 and ubiquitin-involved protein stability/degradation regulators (i.e., FL118 acts as a “molecular glue degrader”). All the DDX5 downstream protein targets were known to be involved in cancer initiation, development, metastasis, recurrence, and treatment resistance. Therefore, indirectly blocking DDX5 downstream targets through direct dephosphorylation and degradation of DDX5 by FL118 could result in FL118 high antitumor efficacy as demonstrated in our recent study, which used human CRC and PDAC cell and tumor models [].
